Biosynthesis of kistamicin A in Nonomuraea sp. ATCC 55076

Organism: Nonomuraea sp. ATCC 55076 (NCBI taxon 1909395)
Biosynthetic class: NRPS, Type I; PKS
Locus: CP017717.1, positions 11980264-12029697
Annotation: completeness unknown, quality questionable.

Compounds
kistamicin A: C61H51ClN8O15, 1170.3162 Da; SMILES NC(CC1=CC=C(O)C=C1)C(=O)NC1CC2=CNC3=C2C=CC(=C3)C2=CC3=CC(OC4=CC=C(CC5NC(=O)C(NC(=O)C3NC(=O)C(NC1=O)C1=CC(O)=CC(O)=C1)C1=CC=C(OC3=C(O)C=CC(=C3)C(NC5=O)C(O)=O)C(Cl)=C1)C=C4)=C2O; database ids npatlas:NPA017605

Genes, in cluster order
BKM31_54095 (AQZ69220.1; 379 aa, + strand): prephenate dehydrogenase
BKM31_54100 (AQZ69221.1; 217 aa, + strand): DNA-binding response regulator. predicted role: regulatory
BKM31_54105 (AQZ69222.1; 165 aa, + strand): hypothetical protein
BKM31_54110 (AQZ69223.1; 341 aa, + strand): hypothetical protein
BKM31_54115 (AQZ69224.1; 245 aa, + strand): ABC transporter ATP-binding protein. predicted role: transport
BKM31_54120 (AQZ69225.1; 416 aa, + strand): ABC transporter permease
BKM31_54125 (AQZ69226.1; 393 aa, - strand): two-component sensor histidine kinase. predicted role: regulatory
BKM31_54130 (AQZ71346.1; 635 aa, + strand): ABC transporter. predicted role: transport
BKM31_54135 (AQZ71347.1; 1499 aa, + strand): hypothetical protein. predicted role: biosynthetic; domain order Cglyc - AMP-binding - PCP - Epimerization - TIGR01720
BKM31_54140 (AQZ69227.1; 1466 aa, + strand): hypothetical protein. predicted role: biosynthetic; domain order Cglyc - AMP-binding - PCP - Epimerization - TIGR01720
BKM31_54145 (AQZ69228.1; 3614 aa, + strand): hypothetical protein. predicted role: biosynthetic; domain order Cglyc - AMP-binding - PCP - Cglyc - AMP-binding - PCP - Epimerization - TIGR01720 - Cglyc - AMP-binding - PCP
BKM31_54150 (AQZ69229.1; 1765 aa, + strand): hypothetical protein. predicted role: biosynthetic; domain order NRPS-COM_Nterm - Cglyc - AMP-binding - PCP - X - Thioesterase
BKM31_54155 (AQZ69230.1; 76 aa, + strand): MbtH family protein. predicted role: biosynthetic, additional
BKM31_54160 (AQZ69231.1; 387 aa, + strand): hypothetical protein. predicted role: biosynthetic, additional; domains p450
BKM31_54165 (AQZ69232.1; 426 aa, + strand): cytochrome. predicted role: biosynthetic, additional; domains p450
BKM31_54170 (AQZ69233.1; 440 aa, - strand): GntR family transcriptional regulator. predicted role: biosynthetic, additional; domain order Aminotran_1_2
BKM31_54175 (AQZ69234.1; 362 aa, + strand): type III polyketide synthase. predicted role: biosynthetic; domains Chal_sti_synt_N, Chal_sti_synt_C
BKM31_54180 (AQZ69235.1; 225 aa, + strand): enoyl-CoA hydratase. predicted role: biosynthetic, additional; domain order ECH
BKM31_54185 (AQZ71348.1; 402 aa, + strand): enoyl-CoA hydratase. predicted role: biosynthetic, additional; domain order ECH
BKM31_54190 (AQZ69236.1; 271 aa, + strand): enoyl-CoA hydratase. predicted role: biosynthetic, additional; domain order ECH
BKM31_54195 (AQZ69237.1; 494 aa, + strand): tryptophan halogenase. predicted role: biosynthetic, additional; domains Trp_halogenase
BKM31_54200 (AQZ69238.1; 426 aa, + strand): cation/H(+) antiporter. predicted role: transport
BKM31_54205 (AQZ69239.1; 360 aa, + strand): 4-hydroxyphenylpyruvate dioxygenase
BKM31_54210 (AQZ69240.1; 382 aa, + strand): alpha-hydroxy-acid oxidizing enzyme
BKM31_54215 (AQZ71349.1; 273 aa, + strand): streptomycin biosynthesis protein

Assembly line
Modules named Unk have no recorded position, so they may be out of order or listed twice.
Module Unk01 on BKM31_54140 (NRPS type1): adenylation selecting 3,5-dihydroxyphenylglycine [Structure-based inference; Homology]
Module Unk02 on BKM31_54145 (NRPS type1): adenylation selecting 4-hydroxyphenylglycine [Structure-based inference; Homology]
Module Unk03 on BKM31_54145 (NRPS type1): adenylation selecting 4-hydroxyphenylglycine [Structure-based inference; Homology]
Module Unk04 on BKM31_54145 (NRPS type1): adenylation selecting tyrosine [Structure-based inference [PMID 28626548]]
Module Unk05 on BKM31_54150 (NRPS type1): adenylation selecting 4-hydroxyphenylglycine [Structure-based inference; Homology]
Module Unk06 on BKM31_54135 (NRPS type1): adenylation selecting tryptophan [Structure-based inference [PMID 28626548]]

References: PMID 28626548